protein unc-13 D
KEGG ortholog K19728
Symbol: UNC13D, MUNC13

Diseases
* Familial hemophagocytic lymphohistiocytosis (H00109)

Functional classification
* KEGG Orthology (KO) > Brite Hierarchies > Protein families: genetic information processing > Membrane trafficking
* Membrane trafficking > SNARE > SNARE associated proteins > Syntaxin-binding proteins

Genes in model organisms
* Homo sapiens (human): UNC13D
* Mus musculus (house mouse): Unc13d
* Rattus norvegicus (rat): Unc13d
* Danio rerio (zebrafish): unc13d

References
* Menager MM et al. Secretory cytotoxic granule maturation and exocytosis require the effector protein hMunc13-4. Nat Immunol 8:257-67 (2007) doi:10.1038/ni1431
